Relations of Homo sapiens CMPK1 in Comparative Toxicogenomics Database, through Pathway Commons
Pathway Commons computed the links between genes from records about chemicals. Many just mean that two genes share a chemical or a treatment in the cited papers.

CMPK1 catalyses a step that follows the step catalysed by SLC22A6 [PMID 21128666, 25448811, 29738843].
CMPK1 controls consumption of cidofovir anhydrous [PMID 21128666].
CMPK1 has its expression controlled by FGF2 [PMID 37664457].
CMPK1 is affected by 2,2',4,4'-Tetrabromodiphenyl ether [PMID 31675489]; 2,4,6-tribromophenol [PMID 31675489]; 2,4-dibromophenyl 2,4,6-tribromophenyl ether [PMID 31675489]; 2-methylcholine [PMID 21179406]; 3,3',5,5'-tetrabromobisphenol A [PMID 31675489]; CGP 52608 [PMID 28238834]; FR900359 [PMID 37730182]; N(alpha)-methyl-L-tryptophan [PMID 31054353]; aflatoxin B1 [PMID 27153756]; aflatoxin M1 [PMID 30928695]; all-trans-retinoic acid [PMID 33167477]; aristolochic acid A [PMID 33212167]; benzo[a]pyrene [PMID 27901495]; bisphenol A [PMID 29275510, 33221593, 34947998, 37567409]; dicrotophos [PMID 28302478]; ivermectin [PMID 32959892]; lead(0) [PMID 19921347]; paracetamol [PMID 29067470, 33387578]; sodium arsenite [PMID 33939924]; urethane [PMID 28818685]; valproic acid [PMID 25979313, 29154799].
CMPK1 is in a complex with CAPRIN1; RORA.